MCM5 (minichromosome maintenance complex component 5)
Signalling relations curated in SPIKE. Organism: Homo sapiens.

Member of: MCM2-7 (complex); Mcm2-7 complex (complex); MCM (complex)
Upstream: ATM regulates (effect not stated) MCM5 by phosphorylation [Matsuoka 2007, PMID 17525332] [Olsen 2010, PMID 20068231]
Upstream: MYCN activates (+) MCM5 by transcription regulation [Koppen 2007, PMID 17826980]
Upstream: E2F4 activates (+) MCM5 by transcription regulation. CDTYPE:UNKNOWN_TRANSITION
CELLDESIGNER_TYPE: TRANSCRIPTIONGenerated from Curie catalysis cre1131 and reaction (re1131) [Calzone 2008, PMID 18319725]
Upstream: E2F1-3 activates (+) MCM5 by transcription regulation [Heald 1993, PMID 8348613]
Interacts with: MCC (Y2H) [PMID 17145710]; STAT1 (IP) [PMID 16189514]; SSRP1 (IP) [PMID 16902406]; SLC25A15 [PMID 15232106]; H4C5 (IP) [PMID 19862764]; MCM7 (IP) [PMID 15232106, 16189514]; MDFI (IP) [PMID 16189514, 16713569]; APC (Y2H) [PMID 17145710]; MCM2 (IP) [PMID 15232106, 16189514]; MCM3 (IP) [PMID 12364596, 16189514]; CDKN2A (Y2H) [PMID 15232106, 17145710]; PRKAB1 (Y2H) [PMID 17145710, 17353931]; ORC3 (Y2H) [PMID 15232106, 17145710]; PHLDA3 (Y2H) [PMID 17145710, 17353931]; CIAO1 (Y2H) [PMID 17145710, 17353931]; NFKBIA (Y2H) [PMID 14743216, 17145710]; ORC1 (IP) [PMID 16189514]; ORC5 (Y2H) [PMID 15232106, 17145710]; CDC5L (IP) [PMID 16189514]